# AGTR1
Type: protein
Organism: Homo sapiens
Identifier: P30556
Protein name: Type-1 angiotensin II receptor

Curated causal relations that act on it:
1. AGT (Angiotensinogen) up-regulates AGTR1 by binding.
  Evidence (PMID 16597412; Homo sapiens, prostate gland cancer cell): Endothelin-1 (et-1) and angiotensin ii (angii), two potent vasoactive peptides involved in the regulation of cardiovascular homeostasis, also induce mitogenic and pro-angiogenic responses in vitro and in vivo. Both peptides are produced by cleavage of inactive precursors by metalloproteases (endothelin-converting enzyme and angiotensin-converting enzyme, respectively) and activate two subtypes of membrane receptors (eta-r and etb-r for et-1, at1r and at2r for angii) that all belong to the superfamily of g-protein coupled receptors.
2. AGT (Angiotensinogen) up-regulates the activity of AGTR1 by binding.
  Evidence (PMID 17346243; Rattus norvegicus, vascular smooth muscle cell): AT(1) receptor (AngII type-1 receptor), a G-protein-coupled receptor, mediates most of the physiological and pathophysiological actions of AngII, and this receptor is predominantly expressed in cardiovascular cells, such as VSMCs (vascular smooth muscle cells)
3. Angiotensin-2 (Angiotensinogen) up-regulates the activity of AGTR1 by binding.
  Evidence (PMID 32201502; Homo sapiens): Ang II initiates most of the RAS-attributed physiologic effects through selective interactions with G-proteincoupled Ang II type 1 (AT1) or type 2 (AT2) receptors and subsequent activation of distinct intra cellular signaling pathways
4. Ile(5)-angiotensin II (small molecule) up-regulates the activity of AGTR1 by chemical activation.
  Evidence (PMID 31160049; Homo sapiens, HEK-293A cell; Ligand-GPCR dataset): Here we systematically quantified ligand-induced interactions between 148 GPCRs and all 11 unique G alpha subunit C-termini. For each receptor, we probed chimeric G alpha subunit activation via a transforming growth factor-alpha (TGF alpha) shedding response in HEK293 cells lacking endogenous Gq/11- and G12/13- signaling.   We defined positive coupling if any member of the subfamily scored LogRAi ≥ -1 and negative coupling if all of the members scored LogRAi < -1 (Figure 3A-B). ROC analysis gives AUC = 0.78 (Figure S4A) when considering high-confidence known coupling data and suggested a threshold of LogRAi ≥ -1.0 for defining true couplings.   The score associated to this interaction has a LogRAi ≥ -1.0.
5. MAS1 (Proto-oncogene Mas) down-regulates the activity of AGTR1 by binding.
  Evidence (PMID 15809376; Homo sapiens, HEK-293 cell): our findings demonstrate that the protein encoded by the Mas proto-oncogene exhibits direct antagonistic properties on the AT1 receptor in vitro and that this oligomeric interaction may represent a natural state for these receptors in vivo in some tissues. the present findings in native tissues suggest that the Mas receptor can act as an in vivo functional antagonist of the AT1 receptor owing to formation of a hetero-oligomeric complex
6. eprosartan (chemical) down-regulates the activity of AGTR1 by chemical inhibition.
  Evidence (PMID 1309870; Homo sapiens): The angiotensin II (AII) antagonist activity of (E)-alpha-[[2-butyl-1-[(4-carboxyphenyl)methyl]-1H-imidazol-5- yl]methylene]-2-thiophenepropanoic acid (SK&F 108566), was examined in a number of in vitro and in vivo assays.
7. telmisartan (chemical) down-regulates the activity of AGTR1 by chemical inhibition.
  Evidence (PMID 9878991; Homo sapiens): Telmisartan is a nonpeptide angiotensin II receptor antagonist which selectively and insurmountably inhibits the angiotensin II AT1 receptor subtype without affecting other receptor systems involved in cardiovascular regulation.
8. valsartan (chemical) down-regulates the activity of AGTR1 by chemical inhibition.
  Evidence (PMID 8577935; Homo sapiens): The binding characteristics of the angiotensin AT1 receptor antagonist valsartan were investigated in different animal species and tissues.
9. hsa-miR-155-5p (microRNA) represses the expression of AGTR1 by post transcriptional regulation.
  Evidence (PMID 22525818; Homo sapiens, Ishikawa cell): Functional studies have shown that miR-155 could directly bind to the 3′UTR of AGTR1 mRNAs and repress translation of AGTR1.
10. hsa-miR-410-3p (microRNA) destabilizes AGTR1 by post transcriptional regulation.
  Evidence (PMID 25646808; Homo sapiens, pancreatic cancer cell line): MicroRNA-410 functions as a tumor suppressor by targeting angiotensin II type 1 receptor in pancreatic cancer
11. hsa-miR-410-3p (microRNA) represses the expression of AGTR1 by post transcriptional regulation.
  Evidence (PMID 25646808; Homo sapiens, PANC-1 cell): These data indicate that miR-410 downregulates AGTR1 expression via direct interaction.